Organism: Rhodopirellula baltica (strain DSM 10527 / NCIMB 13988 / SH1)

Sub-pathway: L-ornithine and N-acetyl-L-glutamate from L-glutamate and N(2)-acetyl-L-ornithine (cyclic)
Step 1 of 1: Arginine biosynthesis bifunctional protein ArgJ, gene argJ (RB3255), UniProt Q7UUJ7, EC 2.3.1.35, 2.3.1.1
  N(2)-acetyl-L-ornithine + L-glutamate = N-acetyl-L-glutamate + L-ornithine [RHEA:15349]
  L-glutamate + acetyl-CoA = N-acetyl-L-glutamate + CoA + H(+) [RHEA:24292]
  Location: Cytoplasm
  Function: Catalyzes two activities which are involved in the cyclic version of arginine biosynthesis: the synthesis of N-acetylglutamate from glutamate and acetyl-CoA as the acetyl donor, and of ornithine by transacetylation between N(2)-acetylornithine and glutamate.
  Evidence for the pathway: by sequence model

Sub-pathway: N(2)-acetyl-L-ornithine from L-glutamate
Step 1 of 4: Arginine biosynthesis bifunctional protein ArgJ, gene argJ (RB3255), UniProt Q7UUJ7, EC 2.3.1.35, 2.3.1.1
  N(2)-acetyl-L-ornithine + L-glutamate = N-acetyl-L-glutamate + L-ornithine [RHEA:15349]
  L-glutamate + acetyl-CoA = N-acetyl-L-glutamate + CoA + H(+) [RHEA:24292]
  Location: Cytoplasm
  Function: Catalyzes two activities which are involved in the cyclic version of arginine biosynthesis: the synthesis of N-acetylglutamate from glutamate and acetyl-CoA as the acetyl donor, and of ornithine by transacetylation between N(2)-acetylornithine and glutamate.
  Evidence for the pathway: by sequence model
Step 2 of 4: Acetylglutamate kinase, gene argB (RB5983), UniProt Q7UQZ8, EC 2.7.2.8
  N-acetyl-L-glutamate + ATP = N-acetyl-L-glutamyl 5-phosphate + ADP [RHEA:14629]
  Location: Cytoplasm
  Function: Catalyzes the ATP-dependent phosphorylation of N-acetyl-L-glutamate.
  Evidence for the pathway: by sequence model
Step 3 of 4: N-acetyl-gamma-glutamyl-phosphate reductase, gene argC (RB2552), UniProt Q7UVL4, EC 1.2.1.38
  N-acetyl-L-glutamate 5-semialdehyde + phosphate + NADP(+) = N-acetyl-L-glutamyl 5-phosphate + NADPH + H(+) [RHEA:21588]
  Location: Cytoplasm
  Function: Catalyzes the NADPH-dependent reduction of N-acetyl-5-glutamyl phosphate to yield N-acetyl-L-glutamate 5-semialdehyde.
  Evidence for the pathway: by sequence model

Sub-pathway: carbamoyl phosphate from bicarbonate
Step 1 of 1: Carbamoyl phosphate synthase small chain, gene carA (RB5179), UniProt Q7UGJ6, EC 6.3.5.5
  hydrogencarbonate + L-glutamine + 2 ATP + H2O = carbamoyl phosphate + L-glutamate + 2 ADP + phosphate + 2 H(+) [RHEA:18633]
  L-glutamine + H2O = L-glutamate + NH4(+) [RHEA:15889]
  Evidence for the pathway: by sequence model
Step 1 of 1: Carbamoyl phosphate synthase large chain, gene carB (RB12113), UniProt Q7UJ58, EC 6.3.4.16, 6.3.5.5
  hydrogencarbonate + L-glutamine + 2 ATP + H2O = carbamoyl phosphate + L-glutamate + 2 ADP + phosphate + 2 H(+) [RHEA:18633]
  hydrogencarbonate + NH4(+) + 2 ATP = carbamoyl phosphate + 2 ADP + phosphate + 2 H(+) [RHEA:18029]
  Cofactors: Mg(2+), Mn(2+)
  Evidence for the pathway: by sequence model

Sub-pathway: L-arginine from L-ornithine and carbamoyl phosphate
Step 1 of 3: Ornithine carbamoyltransferase, gene argF (RB5986), UniProt Q7UQZ6, EC 2.1.3.3
  carbamoyl phosphate + L-ornithine = L-citrulline + phosphate + H(+) [RHEA:19513]
  Location: Cytoplasm
  Evidence for the pathway: by sequence model
Step 2 of 3: Argininosuccinate synthase, gene argG (RB8293), UniProt Q7UFW4, EC 6.3.4.5
  L-citrulline + L-aspartate + ATP = 2-(N(omega)-L-arginino)succinate + AMP + diphosphate + H(+) [RHEA:10932]
  Location: Cytoplasm
  Evidence for the pathway: by sequence model
Step 3 of 3: Argininosuccinate lyase, gene argH (RB10834), UniProt Q7UK64, EC 4.3.2.1
  2-(N(omega)-L-arginino)succinate = fumarate + L-arginine [RHEA:24020]
  Location: Cytoplasm
  Evidence for the pathway: by sequence model

Pathway: L-arginine biosynthesis (amino-acid biosynthesis) in Rhodopirellula baltica (strain DSM 10527 / NCIMB 13988 / SH1).
